SEED subsystem: D-galactonate catabolism

A scenario is the conversion of a defined substrate into a defined product. Each reaction list is pooled over the scenarios named above it and their alternative paths, so a single conversion may use only some of its reactions.

Scenario: Galactonate to Glyceraldehyde3P
  D-Galactonate => H2O + 2-Dehydro-3-deoxy-D-galactonate (EC 4.2.1.6)
  ATP + 2-Dehydro-3-deoxy-D-galactonate <=> ADP + H+ + 2-Dehydro-3-deoxy-D-galactonate 6-phosphate (EC 2.7.1.178, 2.7.1.58)
  2-Dehydro-3-deoxy-D-galactonate 6-phosphate <=> Pyruvate + Glyceraldehyde3-phosphate (EC 4.1.2.21, 4.1.2.55)